Pathway figure: Leptin receptors
Paper: Adipose Tissue-Derived Adipokines in Vascular Physiology and Pathophysiology: Insights and Implications. Ariane Bruder, et al. Compr Physiol. 2025 Jun;15(3). PMC12228095, F2
Possible Homo sapiens genes, matched automatically to the figure's text: LEP, JAK2, SOCS3, STAT3

Caption: The leptin receptor family consists of six distinct isoforms: one long isoform (Ob-Rb), four short isoforms (Ob-Ra, Ob-Rc, Ob-Rd, and Ob-Rf), and one soluble form (Ob-Re). Leptin primarily exerts its classical effects through activation of the JAK2/STAT3 signaling pathway via phosphorylation. However, recent studies have uncovered a broader spectrum of leptin-induced post-translational modifications, including phosphorylation, glycosylation, acetylation, and ubiquitination. Additionally, leptin has been implicated in modulating DNA and histone modifications, as well as promoting the formation of novel adipokines
